Tissue-specific regulation represented by putative functional regulatory networks (top: liver; bottom: muscle)
Tissue-Specific Gene Expression and Regulation in Liver and Muscle Following Chronic Corticosteroid Administration. Tung T Nguyen, et al. Gene Regul Syst Bio. 2014;8:75-87. PMC3956809, F3

Tissue-specific regulation represented by putative functional regulatory networks (top: liver; bottom: muscle). Each node represents a gene battery which is a set of coexpressed genes sharing a common function (pathway). Edges characterize the regulatory closeness between two gene batteries if the ratio of sharing common transcriptional regulators is greater than 0.8; ‘red’ edges express high regulatory closeness that occurs in both liver and muscle. Although these gene batteries are involved in similar functions under chronic corticosteroid administration, their expression patterns and transcriptional regulatory relationships are specific in liver vs. in muscle.
